astringin
Rattus norvegicus, Comparative Toxicogenomics Database, MeSH C121481

Astringin results in decreased expression of protein:
- Cxcl1, Cxcl3, Icam1, Il6 (PMID 22022464)

Astringin results in increased phosphorylation of protein:
- Akt1 (PMID 22022464)

Astringin results in increased expression of protein:
- Hmox1 (PMID 22022464)

Astringin results in decreased activity of protein:
- Mpo (PMID 22022464)

Interactions in context:
- Wortmannin inhibits the reaction [astringin results in increased phosphorylation of AKT1 protein] (PMID 22022464)
- Wortmannin inhibits the reaction [astringin results in increased expression of HMOX1 protein] (PMID 22022464)
